enabled by hsf4 Drer
Organism: Danio rerio
Type: Gene Ontology causal activity model
Gene products: hsf4

Activities:
1. activity of hsf4 [mutant phenotype: PMID 31786107]
   part of: maintenance of lens transparency [PMID 31786107]